Organism: Homo sapiens

Regulation collected from pathway and interaction resources:
1. Binding partners, no direction known: ARHGEF5 [HuRI, IntAct; PMID 25416956, 32296183]; CACNB4 [HINT, HuRI, IntAct; PMID 25910212, 32296183]; CCDC120 [HuRI, IntAct; PMID 25416956, 29892012]; CCHCR1 [HuRI, IntAct; PMID 25416956, 32296183]; COPE [HuRI, IntAct; PMID 25416956, 32296183]; EDC3 [HuRI, IntAct; PMID 25416956, 29892012, 32296183]; EFHC1 [HINT, HuRI, IntAct; PMID 25910212, 36191189, 32296183]; MAPK9 [HuRI, IntAct; PMID 25416956, 31515488, 32296183]; NCDN [HuRI, IntAct; PMID 25416956, 32296183]; PBLD [HuRI, IntAct; PMID 25416956, 31515488, 32296183]; PLOD3 [HINT, HuRI, IntAct; PMID 25910212, 25416956, 29892012, 31515488, 32296183]; PTK6 [HuRI, IntAct; PMID 25416956, 31515488, 32296183]; SNRNP25 [HuRI, IntAct; PMID 25416956, 32296183]; SPG21 [HuRI, IntAct; PMID 25416956, 32296183]; TSSK3 [HuRI, IntAct; PMID 25416956, 32296183]

Intercellular roles and location: intracellular

Target: EFHC2
Identifier: Q5JST6
Protein name: EF-hand domain-containing family member C2